Metabolic pathways (SABIO-RK pathway) (part 14 of 16)

2344. ATP + D-Glycerate <-> 2-Phospho-D-glycerate + ADP
   glycerate 2-kinase (EC 2.7.1.165): Escherichia coli garK (P23524); Picrophilus torridus gck (Q6KZ25)
   Phosphotransferases with an alcohol group as acceptor (EC 2.7.1): Thermotoga maritima
   cofactors: Mg2+
2345. NAD+ + D-Glycerate <-> NADH + H+ + 3-Hydroxypyruvate
   L-lactate dehydrogenase (EC 1.1.1.27): Geobacillus stearothermophilus ldh (P00344)
   hydroxypyruvate reductase (EC 1.1.1.81): Bos taurus; Rattus norvegicus Grhpr (B0BN46)
   inhibitors (-): NADP+
2346. H2O + 2-(alpha-D-Mannosyl)-3-phosphoglycerate <-> Phosphate + 2(alpha-D-Mannosyl)-D-glycerate
   mannosyl-3-phosphoglycerate phosphatase (EC 3.1.3.70): Pyrococcus horikoshii mngB (O58690)
   cofactors: Mg2+
2347. H2O + N-Isopropylammelide <-> 2-Aminopropane + Cyanuric acid
2348. H2O + D-Galactono-1,4-lactone <-> D-Galactonate
2349. D-Galactonate <-> H2O + 2-Dehydro-3-deoxy-D-galactonate
   gluconate dehydratase (EC 4.2.1.39): Sulfolobus solfataricus
2350. H2O + Glucosylceramide <-> D-Glucose + N-Acylsphingosine
2351. H2O + 1,3-beta-D-Glucan <-> D-Glucose + 1,3-beta-D-Glucan
   glucan 1,3-beta-glucosidase (EC 3.2.1.58): Hordeum vulgare
   licheninase (EC 3.2.1.73): Bacillus amyloliquefaciens xylB (Q45VU1), Q84F88
2352. ATP + alpha-D-Glucose 1-phosphate <-> Diphosphate + ADP alpha-D-glucoside
   glucose-1-phosphate adenylyltransferase (EC 2.7.7.27): Hordeum vulgare P30524, P55238, P55239; Solanum lycopersicum agpL3 (P93230), AgpL1 (Q15I65), Q42882; Solanum tuberosum P23509, SH2 (P55241); Triticum aestivum AGP-L (P12299), AGP-S (P30523); Zea mays P23509, SH2 (P55241), LOC541902 (Q947C0)
   activators (+): Fructose 6-phosphate; Glucose 6-phosphate; Glyceraldehyde 3-phosphate; Glycerate 3-phosphate
   inhibitors (-): ADP; CrATP; Glycerate 3-phosphate; Phosphate
   cofactors: Mg2+
2353. alpha-D-Glucose 1-phosphate + Riboflavin <-> D-Glucose + Riboflavin-5-phosphate
2354. alpha-D-Glucose 1-phosphate <-> alpha-D-Glucose 6-phosphate
   phosphoglucomutase (EC 5.4.2.2): Bacillus cereus; Bacillus subtilis pgcA (P18159); Drosophila melanogaster Pgm1 (Q9VUY9); Homo sapiens PGM3 (O95394), PGM1 (P36871), PGM2 (Q96G03); Lactococcus lactis subsp. cremoris; Micrococcus luteus; Pseudomonas aeruginosa algC (P26276); Saccharomyces cerevisiae PRM15 (Q03262); Solanum tuberosum
   phosphomannomutase (EC 5.4.2.8): Homo sapiens PMM1 (Q92871)
   activators (+): Ethylenediaminetetraacetic acid; alpha-D-Glucose 1,6-bisphosphate
   inhibitors (-): 2,3-Bisphospho-D-glycerate; 2,3-Bisphosphoglycerate; D-Fructose 1,6-bisphosphate; GTP; Hg2+; UTP; alpha-D-Ribose 1-phosphate
   cofactors: D-Glucose 1,6-bisphosphate; Mg2+; alpha-D-Glucose 1,6-bisphosphate
2355. ATP + alpha-D-Glucose 1-phosphate <-> ADP + alpha-D-Glucose 1,6-bisphosphate
2356. alpha-D-Glucose 1-phosphate + 3-Phospho-D-glyceroyl phosphate <-> alpha-D-Glucose 1,6-bisphosphate + 3-Phospho-D-glycerate
2357. 2 alpha-D-Glucose 1-phosphate <-> alpha-D-Glucose + alpha-D-Glucose 1,6-bisphosphate
2358. GTP + alpha-D-Glucose 1-phosphate <-> Diphosphate + GDPglucose
2359. H2O + Dhurrin <-> beta-D-Glucose + (S)-4-Hydroxymandelonitrile
   beta-glucosidase (EC 3.2.1.21): Sorghum bicolor Q41290; Zea mays GLU1 (P49235)
   inhibitors (-): DIMBOA glucoside
2360. H2O + Cellulose <-> beta-D-Glucose + Cellulose
2361. GDP + Cellulose <-> Cellulose + GDPglucose
2362. H2O + Cellulose <-> Cellulose + Cellobiose
2363. H2O + Sucrose 6-phosphate <-> Phosphate + Sucrose
   sucrose-phosphate phosphatase (EC 3.1.3.24): Oryza sativa; Saccharum officinarum Q4FCW1; Spinacia oleracea
2364. Phosphatidylglycerol + Diglucosyl-diacylglycerol <-> Diacylglycerol + Glycerophosphoglycoglycerolipid
2365. Amylose + ADP alpha-D-glucoside <-> ADP + Amylose
   starch synthase (EC 2.4.1.21): Zea mays Ss1 (O49064), dull1 (O64923)
   activators (+): Citrate
2366. Amylose <-> 1-alpha-D-{(1,4)-alpha-D-Glucosyl}(n-1)-alpha-D-glucopyranoside
2367. Amylose <-> Starch
2368. H2O + D-Glucoside <-> alpha-D-Glucose + ROH
2369. NADH + H+ + Acetone <-> NAD+ + 2-Propanol
   alcohol dehydrogenase (EC 1.1.1.1): Homo sapiens ADH4 (P08319); Macaca mulatta ADH1A (P28469); Moraxella sp. P81786; Sulfolobus solfataricus adh (P39462)
   carbonyl reductase (NADPH) (EC 1.1.1.184): Cavia porcellus; Mesocricetus auratus
   alcohol dehydrogenase (NADP+) (EC 1.1.1.2): Lactobacillus brevis radh (Q84EX5)
2370. H+ + NADPH + Acetone <-> NADP+ + 2-Propanol
   carbonyl reductase (NADPH) (EC 1.1.1.184): Cavia porcellus; Mus musculus Cbr2 (P08074)
   alcohol dehydrogenase (EC 1.1.1.1): Pyrococcus furiosus adhA (O73949)
   alcohol dehydrogenase (NADP+) (EC 1.1.1.2): Lactobacillus brevis radh (Q84EX5)
2371. GTP + D-Glucose 1-phosphate <-> Diphosphate + GDPglucose
   mannose-1-phosphate guanylyltransferase (EC 2.7.7.13): Sus scrofa GMPPB (P0C5I2)
2372. D-Glucose 1-phosphate <-> alpha-D-Glucose 6-phosphate
   phosphoglucomutase (EC 5.4.2.2): Rattus norvegicus Pgm1 (P38652); Saccharomyces cerevisiae
2373. D-Glucose 1-phosphate <-> D-Glucose 6-phosphate
   phosphoglucomutase (EC 5.4.2.2): Arabidopsis thaliana PGMP (Q9SCY0); Pseudomonas aeruginosa algC (P26276); Saccharomyces cerevisiae PGM1 (P33401), PGM2 (P37012), PRM15 (Q03262); Zea mays
   beta-phosphoglucomutase (EC 5.4.2.6): Escherichia coli ycjU (P77366)
   phosphomannomutase (EC 5.4.2.8): Oryctolagus cuniculus
   activators (+): D-Glucose 1,6-bisphosphate; Glucose 1,6-bisphosphate; Mg2+; alpha-D-Glucose 1,6-bisphosphate
   inhibitors (-): Fructose 1,6-bisphosphate
   cofactors: Glucose 1,6-bisphosphate; Mg2+
2374. ATP + D-Glucose 1-phosphate <-> Diphosphate + ADP alpha-D-glucoside
   glucose-1-phosphate adenylyltransferase (EC 2.7.7.27): Arabidopsis thaliana APS1 (P55228), ADG2 (P55229), APL2 (P55230), APL3 (P55231), At2g21590 (Q9SIK1); Solanum tuberosum
   activators (+): 1,4-Dithiothreitol; 2-Phospho-D-glycerate; D-Ribose 5-phosphate; Glycerate 3-phosphate; Phosphoenolpyruvate; alpha-Glycerol phosphate
   inhibitors (-): Phosphate
2375. 2 D-Glucose 1-phosphate <-> alpha-D-Glucose + alpha-D-Glucose 1,6-bisphosphate
2376. D-Glucose 1-phosphate + Riboflavin <-> D-Glucose + Riboflavin-5-phosphate
2377. (1,4-alpha-D-Glucosyl)n <-> 1-alpha-D-{(1,4)-alpha-D-Glucosyl}(n-1)-alpha-D-glucopyranoside
2378. (1,4-alpha-D-Glucosyl)n + ADP alpha-D-glucoside <-> ADP + (1,4-alpha-D-Glucosyl)n
   starch synthase (EC 2.4.1.21): Zea mays Ss1 (O49064)
   activators (+): Citrate
2379. 2-Hydroxy-3-carboxy-6-oxo-7-methylocta-2,4-dienoate <-> CO2 + 2-Hydroxy-6-oxo-7-methylocta-2,4-dienoate
2380. H2O + 2,4,5-Trichloro-2,5-cyclohexadiene-1-ol <-> HCl + 2,5-Dichloro-2,5-cyclohexadiene-1,4-diol
2381. 3 O2 + 4 2-Aminophenol <-> 6 H2O + 2 Isophenoxazine
2382. 2-Amino-3-carboxymuconate semialdehyde <-> CO2 + 2-Aminomuconate semialdehyde
2383. D-Fructose 6-phosphate <-> 3-Oxohexulose 6-phosphate
2384. ADP + D-Fructose 6-phosphate <-> AMP + D-Fructose 1,6-bisphosphate
2385. ATP + D-Fructose 6-phosphate <-> ADP + D-Fructose 1,6-bisphosphate
   6-phosphofructokinase (EC 2.7.1.11): Aeropyrum pernix APE_0012 (Q9YG89); Amycolatopsis methanolica pfkA (Q8VU09); Aspergillus niger pfkA (P78985); Bacillus licheniformis pfkA (Q65G82); Bacillus macquariensis pfkA (Q59214); Blastocladiella emersonii; Bombus atratus; Bos taurus; Canis familiaris; Chlorocebus sp.; Crassostrea virginica; Desulfurococcus amylolyticus; Dictyostelium discoideum pfkA (P90521); Dunaliella marina; Escherichia coli pfkB (P06999), pfkA (P0A796); Fasciola hepatica; Gallus gallus pfk (Q90YA3); Geobacillus stearothermophilus pfkA (P00512); Homo sapiens PFKM (P08237), PFKL (P17858), PFKP (Q01813); Kluyveromyces lactis PFK1 (Q03215), PFK2 (Q03216); Lactobacillus acidophilus pfkA (Q5FKG6); Lactobacillus casei; Lactobacillus delbrueckii subsp. bulgaricus pfkA (P80019); Lactobacillus plantarum pfkA (Q88VY1); Lactococcus lactis subsp. lactis pfkA (P0DOB6); Leishmania donovani pfk (Q9BIC6); Mus musculus Pfkl (P12382), Pfkm (P47857), Pfkp (Q9WUA3); Musa acuminata; Mustela vison; Mytilus galloprovincialis; Oncorhynchus mykiss; Oryctolagus cuniculus PFKM (P00511); Pichia pastoris PFK3 (A7MAS3), PFK1 (Q8NJU8); Plasmodium falciparum; Pseudomonas doudoroffii; Rattus norvegicus Pfkl (P30835), Pfkm (P47858), Pfkp (P47860); Ricinus communis; Saccharomyces cerevisiae PFK1 (P16861), PFK2 (P16862); Saccharomyces pastorianus; Saccharum officinarum; Schistosoma mansoni PFK (Q27778); Schizosaccharomyces pombe pfk1 (O42938); Selenastrum minutum; Spinacia oleracea PFK (A1XM06); Streptococcus thermophilus pfkA (Q9L9E3); Streptomyces coelicolor pfkA1 (O08333); Sus scrofa; Thermotoga maritima pfkA (Q9WY52); Thermus sp.; Trachemys scripta; Trypanosoma brucei brucei pfk (O15648); Trypanosoma cruzi pfk (Q4E657); Ustilago maydis UMAG_02512 (A0A0D1DZW1); Zapus hudsonius
   activators (+): 3',5'-Cyclic AMP; AMP; Ammonium sulfate; D-Fructose 2,6-bisphosphate; Fructose 2,6-bisphosphate; GDP; K+; KCl; Mg2+; Mn2+; NH4+; NH4Cl; NaCl; Phosphate; Potassium phosphate
   inhibitors (-): 1-Deoxy-D-fructose 6-phosphate; 2,3-Bisphosphoglycerate; 2,5-Anhydro-D-glucitol 6-phosphate; 2-Oxoglutarate; 2-Phospho-D-glycerate; 2-Phosphoglycolate; AMP; ATP; Adenylyl imidodiphosphate; Ammonium sulfate; Arabinose 5-phosphate; Ca2+; Citrate; Cu2+; D-Fructose; D-Fructose 1-phosphate; D-Fructose 2,6-bisphosphate; Diphosphate; Gafrinin; Glycerate 3-phosphate; Griesenin; Hycanthone; Ivalin; KCl; NaCl; Phosphate; Phosphoenolpyruvate; Vermeerin; beta,gamma-Methylene ATP; sn-Glycerol 3-phosphate
   cofactors: K+; Mg2+; Mn2+
2386. Phosphate + D-Fructose 6-phosphate <-> H2O + Acetyl phosphate + D-Erythrose 4-phosphate
   fructose-6-phosphate phosphoketolase (EC 4.1.2.22): Lactobacillus plantarum lp_3551 (Q88S87)
   activators (+): Calcium thiamin pyrophosphate; Magnesium thiamin pyrophosphate; Manganese thiamin pyrophosphate
2387. CDPcholine + 1-Alkenyl-2-acylglycerol <-> CMP + Plasmenylcholine
2388. H2O + Cytosine <-> Uracil + NH3
2389. ATP + D-Fructose <-> beta-D-Fructose 6-phosphate + ADP
2390. ATP + D-Fructose <-> ADP + D-Fructose 1-phosphate
   ketohexokinase (EC 2.7.1.3): Bos taurus KHK (Q0II75); Homo sapiens KHK (P50053); Rattus norvegicus Khk (Q02974)
   6-phosphofructokinase (EC 2.7.1.11): Aeropyrum pernix APE_0012 (Q9YG89)
   activators (+): K+; Phosphocreatine
   inhibitors (-): D-Tagatose; GDP
   cofactors: K+; Mg2+
2391. ATP + D-Fructose <-> ADP + D-Fructose 6-phosphate
   hexokinase (EC 2.7.1.1): Ascaris suum Q6SYC5; Asterias amurensis; Bacteroides fragilis Q64YW5; Botrytis cinerea hxk (A1Z0M7); Drosophila melanogaster; Homo sapiens HK1 (P19367), GCK (P35557); Nicotiana tabacum HXK2 (Q6Q8A5); Oryctolagus cuniculus; Rattus norvegicus Hk1 (P05708), Hk2 (P27881), Hk3 (P27926); Saccharomyces cerevisiae HXK2 (P04807); Schizosaccharomyces pombe hxk2 (P50521), hxk1 (Q09756); Solanum chacoense; Solanum tuberosum HXK1 (O64390); Sulfolobus tokodaii ST2354 (Q96Y14); Sus scrofa; Thermoproteus tenax hxk (Q7ZAH1); Trypanosoma brucei; Trypanosoma cruzi
   fructokinase (EC 2.7.1.4): Acer pseudoplatanus; Escherichia coli mak (P23917); Lactococcus lactis subsp. lactis Q09124, scrK (Q9CFI9); Oryza sativa FRK1 (A2WXV8), FRK2 (A2YQL4); Rattus norvegicus; Saccharum officinarum; Zea mays
   glucokinase (EC 2.7.1.2): Aeropyrum pernix glk (Q9YA47); Homo sapiens GCK (P35557); Lysinibacillus sphaericus glck (A0SZU9); Pisum sativum; Salmo salar
   ribokinase (EC 2.7.1.15): Homo sapiens RBKS (Q9H477)
   activators (+): 5-({3-isopropoxy-5-[2-(3-thienyl)ethoxy]benzoyl}amino)-1,3,4-thiadiazole-2-carboxylic acid; 6-[(3isobutoxy-5-isopropoxybenzoyl)amino]nicotinic acid; D-Glucose
   inhibitors (-): 2-Deoxyglucose; D-Mannose; Glucosamine
   cofactors: Mg2+; Phosphate
2392. H+ + NADPH + Glucose <-> NADP+ + Sorbitol
   alcohol dehydrogenase (NADP+) (EC 1.1.1.2): Homo sapiens AKR1A1 (P14550)
   With NAD(+) or NADP(+) as acceptor (EC 1.1.1): Arabidopsis thaliana AKR4C9 (Q0PGJ6)
   aldehyde reductase (EC 1.1.1.21): Homo sapiens
2393. ATP + Glucose <-> ADP + Glucose 6-phosphate
   hexokinase (EC 2.7.1.1): Ascaris suum Q6SYC5; Aspergillus niger hxk (O93964); Bos taurus HK1 (P27595); Canis familiaris; Entamoeba histolytica HXK1 (Q27647); Homo sapiens HK1 (P19367); Leishmania mexicana HK (Q4VT68); Mus musculus Hk2 (O08528), Hk1 (P17710); Oncorhynchus mykiss; Oryctolagus cuniculus; Plasmodium falciparum HK (Q02155); Rattus norvegicus Gck (P17712), Hk2 (P27881); Saccharomyces cerevisiae HXK1 (P04806), HXK2 (P04807); Schistosoma mansoni Q26609; Toxoplasma gondii HXK (Q969A8); Triticum aestivum Q52QT9; Ustilago maydis
   glucokinase (EC 2.7.1.2): Bufo marinus; Escherichia coli glk (P0A6V8); Geobacillus stearothermophilus; Rattus norvegicus Gck (P17712), Gckr (Q07071); Saccharomyces cerevisiae GLK1 (P17709); Streptococcus mutans; Sus scrofa
   glucokinase (EC 2.7.1.1 2.7.1.2): Rattus norvegicus
   N-acetylglucosamine kinase (EC 2.7.1.59): Escherichia coli nagK (P75959)
   activators (+): Phosphate
   inhibitors (-): 1,5-Anhydro-D-glucitol 6-phosphate; 1,5-Anhydroglucitol 6-phosphate; 2-Phospho-D-glycerate; AMP; Citrate; Cu2+; D-Erythrose 4-phosphate; D-Glyceraldehyde 3-phosphate; D-Mannose; D-Ribose 5-phosphate; D-Ribulose 5-phosphate; D-Xylose; D-Xylulose 5-phosphate; Diphosphate; Fructose; Fructose 6-phosphate; Glucose 1,6-diphosphate; Glycerate 3-phosphate; Glycerone phosphate; Hycanthone; Mannose 6-phosphate; N-((N-Glycylglycyl)glycyl)-2-amino-2-deoxy-D-glucose; N-(6-Aminohexanoyl)-2-amino-2-deoxy-D-glucose; N-(Glycylglycyl)-2-amino-2-deoxy-D-glucose; N-Acetylglucosamine; S-Nitrosoglutathione; alpha-D-Mannoheptulopyranose
   cofactors: Mg2+
2394. 1-(5'-Phosphoribosyl)-5-formamido-4-imidazolecarboxamide <-> H2O + IMP
   IMP cyclohydrolase (EC 3.5.4.10): Homo sapiens ATIC (P31939)
2395. NADH + H+ + O2 + Methane <-> NAD+ + H2O + Methanol
   methane monooxygenase (soluble) (EC 1.14.13.25): Methylosinus trichosporium mmoB (P27356)
   enzyme (EC ): Methylosinus trichosporium
2396. ATP + D-Glucosamine <-> ADP + D-Glucosamine 6-phosphate
   hexokinase (EC 2.7.1.1): Asterias amurensis; Homo sapiens HK1 (P19367); Oryctolagus cuniculus; Saccharomyces cerevisiae HXK2 (P04807); Sulfolobus tokodaii ST2354 (Q96Y14); Trypanosoma brucei; Trypanosoma cruzi
   glucokinase (EC 2.7.1.2): Aeropyrum pernix glk (Q9YA47); Homo sapiens GCK (P35557)
   glucosamine kinase (EC 2.7.1.8): Vibrio cholerae
   cofactors: Mg2+
2397. H2O + 2-Hydroxy-6-oxo-6-(4'-chlorophenyl)-hexa-2,4-dienoate <-> 2-Hydroxy-2,4-pentadienoate + 4-Chlorobenzoate
   2,6-dioxo-6-phenylhexa-3-enoate hydrolase (EC 3.7.1.8): Burkholderia cepacia bphD (Q2VLB9)
2398. H2O + O2 + Betaine aldehyde <-> H2O2 + Betaine
   choline oxidase (EC 1.1.3.17): Arthrobacter globiformis codA (Q7X2H8)
   choline dehydrogenase (EC 1.1.99.1): Escherichia coli
2399. H2O + NADP+ + Betaine aldehyde <-> H+ + NADPH + Betaine
   aminobutyraldehyde dehydrogenase (EC 1.2.1.19): Escherichia coli patD (P77674)
   betaine-aldehyde dehydrogenase (EC 1.2.1.8): Escherichia coli
2400. NAD+ + H2O + Betaine aldehyde <-> NADH + H+ + Betaine
   aldehyde dehydrogenase (NAD+) (EC 1.2.1.3): Homo sapiens ALDH9A1 (P49189); Rattus norvegicus Aldh9a1 (Q9JLJ3)
   aminobutyraldehyde dehydrogenase (EC 1.2.1.19): Escherichia coli patD (P77674)
   betaine-aldehyde dehydrogenase (EC 1.2.1.8): Escherichia coli; Homo sapiens ALDH7A1 (P49419); Rattus norvegicus
2401. NADP+ + Cortisol <-> H+ + NADPH + Cortisone
   11beta-hydroxysteroid dehydrogenase (EC 1.1.1.146): Cavia porcellus HSD11B1 (Q6QLL4); Felis silvestris catus; Homo sapiens HSD11B1 (P28845); Mesocricetus auratus HSD11B1 (Q6R0J2)
   inhibitors (-): 2-Hydroxyflavanone; 4-Hydroxyflavanone; 6-Hydroxyflavanone; Abietate; Flavanone; Glycyrrhetinate; Methyl jasmonate; Naringenin
2402. NAD+ + Cortisol <-> NADH + H+ + Cortisone
   11beta-hydroxysteroid dehydrogenase (EC 1.1.1.146): Felis silvestris catus; Homo sapiens HSD11B1 (P28845)
   3(or 17)beta-hydroxysteroid dehydrogenase (EC 1.1.1.51): Homo sapiens HSD17B10 (Q99714)
   With NAD(+) or NADP(+) as acceptor (EC 1.1.1): Homo sapiens HSD11B2 (P80365)
   inhibitors (-): 2,2'-Dihydroxybiphenyl; 4-n-Nonylphenol; 4-tert-Octylphenol; Abietate; Bisphenol A; Dibenzoylmethane; Diethyldithiocarbamate; Endosulfan; Fusidic acid; Glycyrrhetinate; Zearalenone
2403. ATP + Coenzyme A + Phenylacetic acid <-> Diphosphate + AMP + Phenylacetyl-CoA
   phenylacetate---CoA ligase (EC 6.2.1.30): Azoarcus evansii paaK (Q9L9C1)
   butyrate---CoA ligase (EC 6.2.1.2): Homo sapiens ACSM2B (Q68CK6)
   cofactors: Mg2+
2404. 2 H2O + gamma-Amino-gamma-cyanobutanoate <-> NH3 + Glutamate
2405. NAD+ + 2-Hydroxycyclohexane-1-carboxyl-CoA <-> NADH + H+ + 2-Ketocyclohexane-1-carboxyl-CoA
2406. (S)-5-Oxo-2,5-dihydrofuran-2-acetate <-> 2-Oxo-2,3-dihydrofuran-5-acetate
2407. alpha-D-Ribose 1-phosphate <-> alpha-D-Ribose 5-phosphate
   phosphopentomutase (EC 5.4.2.7): Homo sapiens PGM1 (P36871), PGM2 (Q96G03); Saccharomyces cerevisiae PRM15 (Q03262)
   phosphoglucomutase (EC 5.4.2.2): Homo sapiens PGM1 (P36871)
   inhibitors (-): alpha-D-Glucose 1-phosphate
   cofactors: Mg2+; alpha-D-Glucose 1,6-bisphosphate
2408. ATP + D-Ribose <-> ADP + D-Ribose 5-phosphate
   ribokinase (EC 2.7.1.15): Bos taurus; Homo sapiens RBKS (Q9H477)
   cofactors: Mg2+; Phosphate
2409. Phosphate + Inosine <-> Hypoxanthine + alpha-D-Ribose 1-phosphate
   S-methyl-5'-thioadenosine phosphorylase (EC 2.4.2.28): Pyrococcus furiosus mtnP (Q8U4Q8)
   purine-nucleoside phosphorylase (EC 2.4.2.1): Bos taurus PNP (P55859); Escherichia coli; Homo sapiens PNP (P00491); Mycobacterium smegmatis; Oryctolagus cuniculus G1SN21; Plasmodium falciparum PNP (Q8I3X4); Salmonella typhimurium deoD (Q8ZJV7)
   activators (+): 1,4-Dithiothreitol; Guanine
   inhibitors (-): 5,5'-Dithiobis(2-nitrobenzoic acid); DADMe-Immucillin-G; Deoxyguanosine; Guanine; Guanosine
2410. H2O + Inosine <-> Hypoxanthine + D-Ribose
2411. Phosphate + Inosine <-> Hypoxanthine + D-Ribose 1-phosphate
   purine-nucleoside phosphorylase (EC 2.4.2.1): Bos taurus; Homo sapiens LACC1 (Q8IV20)
   S-methyl-5'-thioinosine phosphorylase (EC 2.4.2.44): Pseudomonas aeruginosa PA3004 (Q9HZK1)
   inhibitors (-): 8-Aminoguanosine; Guanine arabinoside
2412. ATP + Inosine <-> ADP + IMP
2413. ATP + D-Alanyl-D-alanine + UDP-N-acetylmuramoyl-L-alanyl-D-gamma-glutamyl-meso-2,6-diaminopimelate <-> ADP + Phosphate + UDP-N-acetylmuramoyl-L-alanyl-D-glutamyl-6-carboxy-L-lysyl-D-alanyl-D-alanine
   UDP-N-acetylmuramoyl-tripeptide---D-alanyl-D-alanine ligase (EC 6.3.2.10): Escherichia coli murF (P11880); Mycobacterium tuberculosis murF (P9WJL1)
   inhibitors (-): 2-Chloro-5-(5-{[3-(3-nitrophenyl)-4-oxo-2-thioxo-1,3-thiazolidin-5-ylidene]methyl}-2-furyl)benzoic acid; 2-Chloro-5-(5-{[3-(4-nitrophenyl)-4-oxo-2-thioxo-1,3-thiazolidin-5-ylidene]methyl}-2-furyl)benzoic acid; Cycloserine
   cofactors: Mg2+
2414. H2O + Carnosine <-> L-Histidine + beta-Alanine
   beta-Ala-His dipeptidase (EC 3.4.13.20): Homo sapiens CNDP1 (Q96KN2); Rattus norvegicus
   cytosol nonspecific dipeptidase (EC 3.4.13.18): Homo sapiens; Rattus norvegicus
   activators (+): Cd2+; Mn2+
   cofactors: Mn2+
2415. Phosphate + Thymidine <-> Thymine + 2-Deoxy-D-ribose 1-phosphate
   uridine phosphorylase (EC 2.4.2.3): Homo sapiens UPP2 (O95045), UPP1 (Q16831); Mus musculus Upp2 (Q8CGR7)
   thymidine phosphorylase (EC 2.4.2.4): Homo sapiens TYMP (P19971); Mus musculus Tymp (Q99N42)
2416. ATP + Thymidine <-> ADP + dTMP
   thymidine kinase (EC 2.7.1.21): Dictyostelium discoideum thyB (Q27564); Epstein-Barr virus; Homo sapiens TK2 (O00142), TK1 (P04183); Human herpesvirus 1 TK (Q9QNF7); Mus musculus Tk1 (P04184), Tk2 (Q9R088); Rattus norvegicus Tk1 (P27158); Staphylococcus aureus tdk (Q0H0G9); Thermotoga maritima tdk (Q9WYN2); Vaccinia virus OPG101 (P68563)
   deoxynucleoside kinase (EC 2.7.1.145): Bombyx mori Q9BKL3; Drosophila melanogaster dnk (Q9XZT6); Xenopus laevis tk2.S (Q8UVZ9)
   deoxyadenosine kinase (EC 2.7.1.76): Dictyostelium discoideum dak (Q54YL2)
   inhibitors (-): 1-(2-Deoxy-2-fluoro-beta-D-arabinofuranosyl)-5-iodouracil; 1-beta-D-Arabinofuranosylthymine; 1-beta-D-Arabinofuranosyluracil; 2',2'-Difluorodeoxycytidine; 2',2'-Difluorodeoxyguanosine; 2',3'-Didehydro-2',3'-dideoxythymidine; 2',3'-Dideoxythymidine; 2'-Deoxycytidine; 2'-Deoxyuridine; 3'-Azido-2',3'-dideoxythymidine; 3'-Fluoro-2',3'-dideoxythymidine; 5-Fluoro-2'-deoxyuridine; 5-Fluorodeoxyuridine; Cytarabine; Deoxyadenosine; Deoxyguanosine; E-5-(2-Bromovinyl)-1-beta-D-arabinofuranosyluracil; E-5-(2-Bromovinyl)-2'-deoxyuridine; Ganciclovir; North-Methanocarbathymine; P1-(Adenosine-5')-P5-(thymidine-5')-hexaphosphate; P1-(Adenosine-5')-P5-(thymidine-5')-pentaphosphate; P1-(Adenosine-5')-P5-(thymidine-5')-tetraphosphate; P1-(Adenosine-5')-P5-(thymidine-5')-triphosphate; Stavudine; Zalcitabine; Zidovudine; dCTP; dTDP; dTTP
   cofactors: Mg2+
2417. H2O + Homocarnosine <-> L-Histidine + 4-Aminobutanoate
   beta-Ala-His dipeptidase (EC 3.4.13.20): Homo sapiens CNDP1 (Q96KN2)
   activators (+): Cd2+
2418. H2O + All-trans-Retinyl palmitate <-> Palmitate + Retinol
   carboxylesterase (EC 3.1.1.1): Rattus norvegicus Ces1d (P16303)
2419. L-Threonine O-3-phosphate <-> CO2 + D-1-Aminopropan-2-ol O-phosphate
2420. NAD+ + H2O + 5-Hydroxyindoleacetaldehyde <-> NADH + H+ + 5-Hydroxyindoleacetate
   aldehyde dehydrogenase (NAD+) (EC 1.2.1.3): Homo sapiens ALDH2 (P05091), ADH1A (P07327)
2421. NAD+ + H2O + 3,4-Dihydroxyphenylacetaldehyde <-> NADH + H+ + 3,4-Dihydroxyphenylacetate
   aldehyde dehydrogenase (NAD+) (EC 1.2.1.3): Homo sapiens ALDH2 (P05091), ADH1A (P07327), ALDH9A1 (P49189)
2422. H2O + NADP+ + 3,4-Dihydroxyphenylacetaldehyde <-> H+ + NADPH + 3,4-Dihydroxyphenylacetate
2423. beta-Hydroxy-L-tyrosyl-[pcp] <-> beta-Keto-L-tyrosyl-[pcp]
2424. N,N-Dihydroxy-L-tyrosine <-> H2O + CO2 + (Z)-4-Hydroxyphenylacetaldehyde-oxime
2425. FAD + L-Prolyl-[pcp] <-> FADH2 + 2-Pyrroline-2-carboxyl-[pcp]
2426. NAD+ + H2O + (2R,4S)-2,4-Diaminopentanoate <-> NADH + H+ + NH3 + 2-Amino-4-oxopentanoate
2427. H2O + NADP+ + (2R,4S)-2,4-Diaminopentanoate <-> H+ + NADPH + NH3 + 2-Amino-4-oxopentanoate
2428. NAD+ + H2O + 2,4-Diaminopentanoate <-> NADH + H+ + NH3 + 2-Amino-4-oxopentanoate
2429. H2O + NADP+ + 2,4-Diaminopentanoate <-> H+ + NADPH + NH3 + 2-Amino-4-oxopentanoate
2430. NAD+ + H2O + (3S,5S)-3,5-Diaminohexanoate <-> NADH + H+ + NH3 + (S)-5-Amino-3-oxohexanoate
   L-erythro-3,5-diaminohexanoate dehydrogenase (EC 1.4.1.11): Fusobacterium nucleatum (subsp. nucleatum) kdd (Q8RHX3)
2431. NAD+ + H2O + 2,5-Diaminohexanoate <-> NADH + H+ + NH3 + 2-Amino-5-oxohexanoate
2432. H2O + NADP+ + 2,5-Diaminohexanoate <-> H+ + NADPH + NH3 + 2-Amino-5-oxohexanoate
2433. NAD+ + H2O + 5-Aminopentanal <-> NADH + H+ + 5-Aminopentanoate
   aldehyde dehydrogenase (NAD+) (EC 1.2.1.3): Homo sapiens ALDH9A1 (P49189)
2434. 5-Aminopentanal <-> Piperideine
2435. NAD+ + 4-Hydroxybutanoate <-> NADH + H+ + Succinate semialdehyde
   alcohol dehydrogenase (NADP+) (EC 1.1.1.2): Sus scrofa
2436. H2O + L-1-Pyrroline-3-hydroxy-5-carboxylate <-> L-4-Hydroxyglutamate semialdehyde
2437. NAD+ + 2 H2O + L-1-Pyrroline-3-hydroxy-5-carboxylate <-> NADH + H+ + L-erythro-4-Hydroxyglutamate
2438. 2 H2O + NADP+ + L-1-Pyrroline-3-hydroxy-5-carboxylate <-> H+ + NADPH + L-erythro-4-Hydroxyglutamate
2439. O2 + cis-4-Hydroxy-D-proline <-> H2O2 + 1-Pyrroline-4-hydroxy-2-carboxylate
2440. (R)-2-Methyl-3-oxopropanoyl-CoA <-> Succinyl-CoA
   methylmalonyl-CoA mutase (EC 5.4.99.2): Homo sapiens MMUT (P22033); Propionibacterium freudenreichii subsp. shermanii mutA (P11652), mutB (P11653)
   cofactors: Coenzyme B12
2441. H2O + (R)-2-Methyl-3-oxopropanoyl-CoA <-> Coenzyme A + Methylmalonate
2442. (R)-2-Methyl-3-oxopropanoyl-CoA <-> (S)-2-Methyl-3-oxopropanoyl-CoA
   methylmalonyl-CoA epimerase (EC 5.1.99.1): Rattus norvegicus
   cofactors: Co2+
2443. ATP + Coenzyme A + Glutarate <-> ADP + Phosphate + Glutaryl-CoA
2444. L-Rhamnonate <-> H2O + 2-Dehydro-3-deoxy-L-rhamnonate
2445. Taurine + Choloyl-CoA <-> Coenzyme A + Taurocholate
   bile acid-CoA:amino acid N-acyltransferase (EC 2.3.1.65): Bos taurus; Gallus gallus; Homo sapiens BAAT (Q14032); Mus musculus Baat (Q91X34); Rattus norvegicus Baat (Q63276)
2446. H+ + 3-Dehydro-L-gulonate 6-phosphate <-> CO2 + L-Xylulose 5-phosphate
   3-dehydro-L-gulonate-6-phosphate decarboxylase (EC 4.1.1.85): Escherichia coli ulaD (P39304)
2447. NADP+ + (2R)-3-Sulfolactate <-> H+ + NADPH + 3-Sulfopyruvate
2448. NAD+ + (2R)-3-Sulfolactate <-> NADH + H+ + 3-Sulfopyruvate
2449. CDPglucose <-> H2O + CDP-4-dehydro-6-deoxy-D-glucose
2450. CDP-1,2-diacylglycerol + Phosphatidylglycerol <-> CMP + Cardiolipin
   Transferases for other substituted phosphate groups (EC 2.7.8): Rattus norvegicus Crls1 (Q5U2V5)
   cardiolipin synthase (CMP-forming) (EC 2.7.8.41): Saccharomyces cerevisiae CRD1 (Q07560)
   activators (+): Mg2+; Phosphatidylethanolamine
   cofactors: CoCl2
2451. H2O + 2-Oxosuccinamate <-> NH3 + Oxaloacetate
   omega-amidase (EC 3.5.1.3): Arabidopsis thaliana NLP3 (Q8RUF8)
2452. Raffinose + 1-alpha-D-Galactosyl-myo-inositol <-> myo-Inositol + Stachyose
   galactinol---raffinose galactosyltransferase (EC 2.4.1.67): Pisum sativum STS1 (Q93XK2)
2453. H2O + Raffinose <-> Sucrose + D-Galactose
   alpha-galactosidase (EC 3.2.1.22): Aspergillus niger; Aspergillus tamarii; Bacteroides ovatus; Cucumis sativus; Cucurbita pepo; Spodoptera frugiperda; Tenebrio molitor
2454. 4,21-Dehydrocorynantheine aldehyde <-> 4,21-Dehydrogeissoschizine
2455. H2O + Ethanolamine phosphate <-> Phosphate + NH3 + Acetaldehyde
   ethanolamine-phosphate phospho-lyase (EC 4.2.3.2): Homo sapiens ETNPPL (Q8TBG4); Oryctolagus cuniculus; Rattus norvegicus
   inhibitors (-): Ethyl phosphate
   cofactors: Pyridoxal phosphate
2456. H2O + 2-Acyl-1-(1-alkenyl)-sn-glycero-3-phosphate <-> Phosphate + 1-Alkenyl-2-acylglycerol
2457. H2O + 1-(1-Alkenyl)-sn-glycero-3-phosphoethanolamine <-> Aldehyde + sn-Glycero 3-phosphoethanolamine
   alkenylglycerophosphoethanolamine hydrolase (EC 3.3.2.2): Rattus norvegicus Tmem86b (B0BNF0)
2458. H2O + 1-(1-Alkenyl)-sn-glycero-3-phosphoethanolamine <-> Ethanolamine phosphate + 1-(1-Alkenyl)-sn-glycerol
2459. H2O + 1-(1-Alkenyl)-sn-glycero-3-phosphoethanolamine <-> Ethanolamine + 1-(1-Alkenyl)-sn-glycero-3-phosphate
2460. NAD+ + 6-Hydroxycyclohex-1-enecarbonyl-CoA <-> NADH + H+ + 6-Ketoxycyclohex-1-ene-1-carboxyl-CoA
2461. H2O + FAD + Trimethylamine <-> FADH2 + Trimethylamine N-oxide
2462. H+ + NADPH + O2 + Trimethylamine <-> H2O + NADP+ + Trimethylamine N-oxide
   flavin-containing monooxygenase (EC 1.14.13.8): Homo sapiens FMO3 (P31513); Sus scrofa FMO1 (P16549)
2463. H2O + Sphingomyelin <-> Choline phosphate + N-Acylsphingosine
   sphingomyelin phosphodiesterase (EC 3.1.4.12): Bacillus cereus sph (P09599), sph (P11889), cerB (P33377); Mycobacterium tuberculosis; Rattus norvegicus Smpd3 (O35049), Smpd1 (Q5XIA6), Smpd2 (Q9ET64)
2464. H2O + Sphingomyelin <-> Ceramide 1-phosphate + Choline
2465. H2O + Ceramide 1-phosphate <-> Phosphate + N-Acylsphingosine
   phosphatidate phosphatase (EC 3.1.3.4): Rattus norvegicus
   inhibitors (-): Sodium fluoride; Triton X-100
2466. H2O + Galactosylceramide <-> D-Galactose + N-Acylsphingosine
2467. 3'-Phosphoadenylyl sulfate + Galactosylceramide <-> Adenosine 3',5'-bisphosphate + Sulfatide
2468. H2O + D-Galactosylceramide <-> D-Galactose + N-Acylsphingosine
2469. 3'-Phosphoadenylyl sulfate + D-Galactosylceramide <-> Adenosine 3',5'-bisphosphate + Sulfatide
2470. Taxa-4(20),11(12)-dien-5alpha,13alpha-diol <-> 10-Deacetyl-2-debenzoylbaccatin III
2471. H2O + S-Formylglutathione <-> Formate + Reduced glutathione
   S-formylglutathione hydrolase (EC 3.1.2.12): Escherichia coli yeiG (P33018), frmB (P51025)
   hydroxyacylglutathione hydrolase (EC 3.1.2.6): Rattus norvegicus Hagh (O35952)
2472. 2 Monodehydroascorbate <-> L-Ascorbate + L-Dehydroascorbate
2473. NAD+ + Threonate <-> NADH + H+ + 3-Dehydro-L-threonate
   L-gulonate 3-dehydrogenase (EC 1.1.1.45): Homo sapiens CRYL1 (Q9Y2S2); Oryctolagus cuniculus CRYL1 (P14755)
2474. L-2-Amino-6-oxoheptanedioate <-> H2O + 2,3,4,5-Tetrahydrodipicolinate
2475. ATP + dUDP <-> ADP + dUTP
   nucleoside-diphosphate kinase (EC 2.7.4.6): Acanthamoeba polyphaga mimivirus NDK (Q5UQL3); Saccharomyces cerevisiae YNK1 (P36010)
   cofactors: Mg2+
2476. H2O + dCDP <-> Phosphate + dCMP
   8-oxo-dGTP diphosphatase (EC 3.6.1.55): Escherichia coli mutT (P08337)
   cofactors: Mg2+
2477. ATP + dCDP <-> ADP + dCTP
   nucleoside-diphosphate kinase (EC 2.7.4.6): Homo sapiens; Pisum sativum ndpk (Q9SP13); Saccharomyces cerevisiae YNK1 (P36010)
   cofactors: Mg2+
2478. H2O + 2-Methylmaleate <-> D-erythro-3-Methylmalate
2479. Parapyruvate <-> 2 Pyruvate
2480. NAD+ + H2O + N4-Acetylaminobutanal <-> NADH + H+ + 4-Acetamidobutanoate
   aldehyde dehydrogenase (NAD+) (EC 1.2.1.3): Homo sapiens ALDH9A1 (P49189)
2481. H2O + D-Fructose 2,6-bisphosphate <-> Phosphate + beta-D-Fructose 2-phosphate
2482. H2O + D-Fructose 2,6-bisphosphate <-> beta-D-Fructose 6-phosphate + Phosphate
   fructose-2,6-bisphosphate 2-phosphatase (EC 3.1.3.46): Rattus norvegicus Pfkfb1 (P07953)
   inhibitors (-): 2,5-Anhydro-D-mannitol 6-phosphate; D-Psicose 6-phosphate; L-Sorbose 6-phosphate
2483. GDPmannose + n Mannan <-> GDP + n+1 Mannan
2484. 2 NAD+ + H2O + GDPmannose <-> 2 NADH + 2 H+ + GDP-D-mannuronate
2485. GDPmannose <-> GDP-L-galactose
2486. GDPmannose + 1,4-beta-D-Mannan <-> GDP + 1,4-beta-D-Mannan
2487. GDPmannose <-> H2O + GDP-4-dehydro-D-rhamnose
   GDP-mannose 4,6-dehydratase (EC 4.2.1.47): Escherichia coli gmd (P0AC88)
2488. GDP-D-mannose <-> H2O + n+1 GDP-4-dehydro-D-rhamnose
2489. GDP-D-mannose + 1,4-beta-D-Mannan <-> GDP + 1,4-beta-D-Mannan
2490. GDP-D-mannose + Mannan <-> GDP + n Mannan
2491. GDP-D-mannose + 3-Phospho-D-glycerate <-> GDP + 2-(alpha-D-Mannosyl)-3-phosphoglycerate
2492. 2 NAD+ + H2O + GDP-D-mannose <-> 2 NADH + 2 H+ + GDP-D-mannuronate
2493. GDP-D-mannose <-> GDP-L-galactose
   GDP-mannose 3,5-epimerase (EC 5.1.3.18): Arabidopsis thaliana At5g28840 (Q93VR3); Oryza sativa GME-1 (A3C4S4)
   activators (+): NAD+
   inhibitors (-): GDP-L-fucose
2494. H2O + alpha,alpha-Trehalose <-> 2 D-Glucose
   alpha,alpha-trehalase (EC 3.2.1.28): Metacordyceps brittlebankisoides Q6UDD8; Metarhizium anisopliae Q6UDD9, Q6UDE0, ntl1 (Q9HDE9); Metarhizium flavoviride
   alpha-glucosidase (EC 3.2.1.20): Bacillus sp.; Thermus thermophilus TT_C0107 (Q72LF2)
   activators (+): Ca2+
2495. Phosphate + alpha,alpha-Trehalose <-> D-Glucose + beta-D-Glucose 1-phosphate
2496. H2O + 6-Phospho-D-glucono-1,5-lactone <-> 6-Phospho-D-gluconate
   6-phosphogluconolactonase (EC 3.1.1.31): Bos taurus PGLS (Q2TBQ8)
2497. ATP + Coenzyme A + 3alpha,7alpha,12alpha-Trihydroxy-5beta-cholanate <-> Diphosphate + AMP + Choloyl-CoA
2498. H2O + 4 Porphobilinogen <-> 4 NH3 + Hydroxymethylbilane
   hydroxymethylbilane synthase (EC 2.5.1.61): Escherichia coli hemC (P06983); Homo sapiens HMBS (P08397); Rattus norvegicus
2499. dTDPglucose <-> H2O + dTDP-4-dehydro-6-deoxy-D-glucose
   dTDP-glucose 4,6-dehydratase (EC 4.2.1.46): Saccharopolyspora erythraea; Salmonella typhimurium rfbB (P26391)
   cofactors: NAD+
2500. dTDPglucose <-> H2O + 4,6-Dideoxy-4-oxo-dTDP-D-glucose
2501. dTDP-D-glucose <-> H2O + 4,6-Dideoxy-4-oxo-dTDP-D-glucose
2502. dTDP-D-glucose <-> H2O + dTDP-4-dehydro-6-deoxy-D-glucose
   dTDP-glucose 4,6-dehydratase (EC 4.2.1.46): Aneurinibacillus thermoaerophilus rmlB (Q93F85); Escherichia coli rfbB (P55293)
2503. Aklaviketone <-> Aklavinone
2504. H2O + dGTP <-> Triphosphate + Deoxyguanosine
   dGTPase (EC 3.1.5.1): Escherichia coli dgt (P15723)
   cofactors: Mg2+
2505. H2O + dGTP <-> dGMP + Diphosphate
   In phosphorous-containing anhydrides (EC 3.6.1): Arabidopsis thaliana NUDT1 (Q9CA40)
   dUTP diphosphatase (EC 3.6.1.23): Leishmania major O15826
   2-hydroxy-dATP diphosphatase (EC 3.6.1.56): Homo sapiens NUDT1 (P36639)
   nucleoside-triphosphate diphosphatase (EC 3.6.1.9): Homo sapiens NUDT1 (P36639), NUDT15 (Q9NV35); Methanocaldococcus jannaschii MJ0226 (Q57679); Mus musculus Nudt15 (Q8BG93)
   8-oxo-dGTP diphosphatase (EC 3.6.1.55): Arabidopsis thaliana NUDT1 (Q9CA40); Escherichia coli mutT (P08337)
   ATP diphosphatase (EC 3.6.1.8): Mycobacterium smegmatis; Mycobacterium tuberculosis
   cofactors: Mg2+
2506. H2O + NADP+ + 3-Methoxy-4-hydroxyphenylglycolaldehyde <-> H+ + NADPH + 3-Methoxy-4-hydroxymandelate
2507. NAD+ + H2O + 3-Methoxy-4-hydroxyphenylglycolaldehyde <-> NADH + H+ + 3-Methoxy-4-hydroxymandelate
2508. H2O + N-Carbamoylputrescine <-> CO2 + NH3 + Putrescine
   N-carbamoylputrescine amidase (EC 3.5.1.53): Arabidopsis thaliana CPA (Q8VYF5); Pseudomonas aeruginosa
2509. ent-Copalyl diphosphate <-> Diphosphate + ent-Kaurene
2510. Copalyl diphosphate <-> Diphosphate + (-)-Abietadiene
2511. H+ + NADPH + O2 + Squalene <-> H2O + NADP+ + (S)-2,3-Epoxysqualene
   squalene monooxygenase (EC 1.14.14.17): Homo sapiens SQLE (Q14534); Rattus norvegicus Sqle (P52020); Saccharomyces cerevisiae ERG1 (P32476)
   inhibitors (-): N-Ethyl-N-(6-methoxy-6-methyl-2,4-heptadiynyl)-3-[((2-methylphenyl)dimethylsilyl)methoxy]benzylamine; NB-598; Terbinafine; Triton X-100
   cofactors: FAD
2512. Coenzyme A + Benzoylsuccinyl-CoA <-> Succinyl-CoA + Benzoyl-CoA
2513. H2O + 3-Phospho-D-glycerate <-> Phosphate + D-Glycerate
2514. 3-Phospho-D-glycerate <-> 2-Phospho-D-glycerate
   phosphoglycerate mutase (2,3-diphosphoglycerate-dependent) (EC 5.4.2.11): Escherichia coli gpmA (P62707); Gallus gallus; Mus musculus; Oryctolagus cuniculus; Saccharomyces cerevisiae GPM1 (P00950); Schizosaccharomyces pombe gpm1 (P36623); Sus scrofa; Thermoplasma acidophilum Ta1347 (Q9HIJ2); Zymomonas mobilis gpmA (P30798)
   phosphoglycerate mutase (2,3-diphosphoglycerate-independent) (EC 5.4.2.12): Archaeoglobus fulgidus apgM1 (O28523); Bacillus subtilis; Brugia malayi; Caenorhabditis elegans; Escherichia coli gpmI (P37689); Geobacillus stearothermophilus; Onchocerca volvulus; Plasmodium falciparum; Triticum aestivum; Trypanosoma brucei PGAM (Q9NG18); Ustilago maydis UMAG_05339 (A0A0D1CH83); Zea mays P30792
   activators (+): 2,3-Bisphospho-D-glycerate; 2,3-Bisphosphoglycerate; Mn2+
   inhibitors (-): Vanadate
   cofactors: 2,3-Bisphospho-D-glycerate; 2,3-Bisphosphoglycerate
2515. ATP + 3-Phospho-D-glycerate <-> ADP + 3-Phospho-D-glyceroyl phosphate
   phosphoglycerate kinase (EC 2.7.2.3): Abramis brama; Acidovorax facilis; Beta vulgaris; Bos taurus PGK1 (Q3T0P6); Columba livia; Dromaius novae-hollandiae; Entamoeba histolytica EHI_188180 (C4M192); Equus caballus PGK1 (P00559); Escherichia coli pgk (P0A799); Gallus gallus PGK (P51903); Homo sapiens PGK1 (P00558); Lutjanus campechanus; Macropus fuliginosus; Macropus giganteus; Methanothermus fervidus pgk (P20971); Mus musculus Pgk2 (P09041), Pgk1 (P09411); Nitrosolobus multiformis; Nitrosolobus sp.; Nitrosospira sp. cbbK (Q4JDH2), Q4JDH3; Nitrosovibrio sp. cbbK (Q4JDG9), cbbK (Q4JDH0), cbbK (Q4JDH1); Oncorhynchus mykiss; Oryctolagus cuniculus; Ovis aries; Plasmodium falciparum; Pseudocheirus peregrinus; Pyrococcus woesei pgk (P61884); Rattus norvegicus Pgk1 (P16617); Saccharomyces cerevisiae PGK1 (P00560); Salmo trutta; Spinacia oleracea P29409; Sulfolobus solfataricus pgk (P50317); Sus scrofa PGK1 (Q7SIB7); Thermotoga maritima pgk/tpi (P36204); Thylogale billardieri; Trichosurus vulpecula; Turbatrix aceti; Vombatus ursinus; Zymomonas mobilis pgk (P09404)
   phosphoglycerate kinase (GTP) (EC 2.7.2.10): Entamoeba histolytica
   activators (+): Mg2+; Phosphate; Sulfate
   inhibitors (-): 2,3-Bisphosphoglycerate; 2-(p-Sulphophenylazo)-1,8-dihydroxy-3,6,-naphthalene disulphonic acid; AMP; Adenosine; Chloroquine; Hexametaphosphate; Hydroxyethylidene bisphosphonic acid; Iodoacetic acid; Mg2+; Phenylglyoxal; Phosphate; Sulfate
   cofactors: Mg2+
2516. NAD+ + 3-Phospho-D-glycerate <-> NADH + H+ + 3-Phosphohydroxypyruvate
   phosphoglycerate dehydrogenase (EC 1.1.1.95): Arabidopsis thaliana PGDH2 (O04130), PGDH1 (O49485), PGDH3 (Q9LT69); Escherichia coli serA (P0A9T0); Homo sapiens PHGDH (O43175)
2517. 3-Phospho-D-glyceroyl phosphate <-> 2,3-Bisphospho-D-glycerate
2518. H+ + NADPH + 3-Phospho-D-glyceroyl phosphate <-> D-Glyceraldehyde 3-phosphate + Phosphate + NADP+
   glyceraldehyde-3-phosphate dehydrogenase (NAD(P)+) (phosphorylating) (EC 1.2.1.59): Bacillus subtilis gapB (O34425); Methanothermus fervidus
   glyceraldehyde-3-phosphate dehydrogenase (phosphorylating) (EC 1.2.1.12): Geobacillus stearothermophilus gap (P00362)
   glyceraldehyde-3-phosphate dehydrogenase (NADP+) (phosphorylating) (EC 1.2.1.13): Spinacia oleracea GAPB (P12860), GAPA (P19866); Sulfolobus solfataricus gap (P39460)
   activators (+): ATP